Pathway figure: Changes in the metabolite pathway effected by LAB disinfectant
Paper: Evaluation of the Efficacy of a Lactobacilli-Based Teat Detergents for the Microbiota of Cows Teats Using an Untargeted Metabolomics Approach. Rui Yan, et al. J Microbiol Biotechnol. 2024 Jan 28;34(1):e86. PMC10840472, F8

Caption: Sections with different colors represent different metabolic pathway. * represents undetected metabolites.
